# Mucopolysaccharidosis
KEGG disease H00421
Category: Inherited metabolic disorder, Lysosomal disease

Mucopolysaccharidosis (MPS) is a group of lysosomal storage diseases caused by deficient activity of enzymes that play important roles in the degradation of glycosaminoglycans. MPS2/ Hunter syndrome is an X-linked disease and the others are autosomal recessive diseases. The enzyme defects result in the accumulation of glycosaminoglycans such as heparan sulfate, dermatan sulfate, and keratan sulfate in many organs, as well as elevated metabolite levels in urine. The MPS diseases share many clinical features that include organomegaly, dysostosis multiplex, decreased growth, and recurrent infections. Most of MPS diseases do not affect the nervous system, and are considered as potentially amenable to enzyme replacement therapy.

[Genes]
  (MPS1) IDUA (alpha-L-iduronidase)
  (MPS2) IDS (iduronate 2-sulfatase)
  (MPS3A) SGSH (N-sulfoglucosamine sulfohydrolase)
  (MPS3B) NAGLU (N-acetyl-alpha-glucosaminidase)
  (MPS3C) HGSNAT (heparan-alpha-glucosaminide N-acetyltransferase)
  (MPS3D) GNS (glucosamine (N-acetyl)-6-sulfatase)
  (MPS4A) GALNS (galactosamine (N-acetyl)-6-sulfatase)
  (MPS4B) GLB1 (galactosidase beta 1)
  (MPS6) ARSB (arylsulfatase B)
  (MPS7) GUSB (glucuronidase beta)
  (MPS9) HYAL1 (hyaluronidase 1)
  (MPS10) ARSK (arylsulfatase family member K)

[Pathways]
  Glycosaminoglycan degradation (hsa00531)
  Lysosome (hsa04142)

[Networks]
  Glycosaminoglycan degradation (nt06012)

[Parent group]
  Lysosomal storage disease

[Subgroups]
  Hurler-Scheie syndrome (type1)
  Hunter syndrome (type2)
  Sanfilippo syndrome (type3)
  Morquio syndrome (type4)
  Maroteaux-Lamy syndrome (type6)
  Sly syndrome (type7)
  Hyaluronidase deficiency (type9)

[Classification]
  Human diseases in ICD-11 classification > 05 Endocrine, nutritional or metabolic diseases > Metabolic disorders > Inborn errors of metabolism > 5C56  Lysosomal diseases
  Pathway-based classification of diseases > Glycan/glycoprotein metabolism > nt06012  Glycosaminoglycan degradation

[Comment]
  The diagnosis is confirmed by measuring IDS activity in leukocytes or fibroblasts.
  Morquio syndrome B (MPS4B) is allelic to the various forms of GM1-gangliosidosis (see, H00281). The latter disorders show central nervous system involvement.

[Cross-references]
  ICD-11: 5C56.3
  MeSH: D009083
  OMIM: 619698

[References]
  Heese BA. Current strategies in the management of lysosomal storage diseases. Semin Pediatr Neurol 15:119-26 (2008) doi:10.1016/j.spen.2008.05.005
  Diez-Roux G and Ballabio A. Sulfatases and human disease. Annu Rev Genomics Hum Genet 6:355-79 (2005) doi:10.1146/annurev.genom.6.080604.162334
  Wraith EJ et al. Laronidase treatment of mucopolysaccharidosis I. BioDrugs 19:1-7 (2005) doi:10.2165/00063030-200519010-00001
  Scott HS et al. Molecular genetics of mucopolysaccharidosis type I: diagnostic, clinical, and biological implications. Hum Mutat 6:288-302 (1995) PMID:8680403 [MPS1]
  Al Sawaf S et al. Neurological findings in Hunter disease: pathology and possible therapeutic effects reviewed. J Inherit Metab Dis 31:473-80 (2008) PMID:18618289 [MPS2]
  Valstar MJ et al. Sanfilippo syndrome: a mini-review. J Inherit Metab Dis 31:240-52 (2008) PMID:18392742 [MPS3]
  Hofer D et al. GM1 gangliosidosis and Morquio B disease: expression analysis of missense mutations affecting the catalytic site of acid beta-galactosidase. Hum Mutat 30:1214-21 (2009) PMID:19472408 [MPS4B]
  Giugliani R et al. Management guidelines for mucopolysaccharidosis VI. Pediatrics 120:405-18 (2007) PMID:17671068 [MPS6]
  Tomatsu S et al. Mutations and polymorphisms in GUSB gene in mucopolysaccharidosis VII (Sly Syndrome). Hum Mutat 30:511-9 (2009) PMID:19224584 [MPS7]
  Triggs-Raine B et al. Mutations in HYAL1, a member of a tandemly distributed multigene family encoding disparate hyaluronidase activities, cause a newly described lysosomal disorder, mucopolysaccharidosis IX. Proc Natl Acad Sci U S A 96:6296-300 (1999) PMID:10339581 [MPS9]
  Verheyen S et al. Novel subtype of mucopolysaccharidosis caused by arylsulfatase K (ARSK) deficiency. J Med Genet 59:957-964 (2022) PMID:34916232 [MPS10]
